chemosensory pili system protein ChpB (putative protein-glutamate methylesterase)
KEGG ortholog K06597
Symbol: chpB

[Pathways]
Two-component system (map02020)

[Functional classification]
KEGG Orthology (KO) > Brite Hierarchies > Protein families: signaling and cellular processes > Two-component system
KEGG Orthology (KO) > Brite Hierarchies > Protein families: signaling and cellular processes > Bacterial motility proteins
Two-component system > CheA family > ChpA-ChpB/PilGH (chemosensory)
Bacterial motility proteins > Pilus system > Chemosensory pili system proteins

[Genes in model organisms]
Pseudomonas aeruginosa PAO1: chpB

[Cross-references]
COG: COG2201

[References]
Whitchurch CB et al. Characterization of a complex chemosensory signal transduction system which controls twitching motility in Pseudomonas aeruginosa. Mol Microbiol 52:873-93 (2004) doi:10.1111/j.1365-2958.2004.04026.x
